spore maturation protein B
KEGG ortholog K06374
Symbol: spmB

Genes in model organisms:
* Bacillus subtilis subsp. subtilis 168: spmB
* Synechocystis sp. PCC 6803: sll1678
